# Polycomb repressive complex 2, Jarid2-jing variant
Organism: Drosophila melanogaster
Complex Portal accession: CPX-2603
Also called: ESC/E(Z) complex; PRC2.2 complex

Histone-lysine N-methyltransferase which trimethylates Lys-10 (H3K9me3) and Lys-28 on histone H3 (H3K27me3) leading to transcriptional silencing of genes critical for development.

Gene Ontology: heterochromatin formation (GO:0031507); ESC/E(Z) complex (GO:0035098); histone methyltransferase activity (H3-K9 specific) (GO:0046974); histone methyltransferase activity (H3-K27 specific) (GO:0046976); negative regulation of transcription by RNA polymerase II (GO:0000122)

Components:
E(z) (Histone-lysine N-methyltransferase E(z), UniProt P42124)
esc (Polycomb protein esc, UniProt Q24338)
Caf1-55 (Chromatin assembly factor 1 p55 subunit, UniProt Q24572)
jing (Zinc finger protein jing, UniProt Q7KHG2)
Su(z)12 (Polycomb protein Su(z)12, UniProt Q9NJG9)
Jarid2 (Jumonji, AT rich interactive domain protein 2, UniProt Q9VT00)

EC: 2.1.1.356
Rhea reactions: RHEA:60292
Evidence: biological system reconstruction evidence based on inference from background scientific knowledge used in manual assertion (ECO:0005547)
References: PMID 35193659, PMID 28778878